Curated chemical-gene interactions, Comparative Toxicogenomics Database
Organism: Rattus norvegicus

Effects on cell and tissue processes:
- AKT1 protein modified form inhibits the reaction [the compound results in decreased cell population proliferation], in PC12 Cells (PMID 23770692)
- the compound results in decreased cell population proliferation, in PC12 Cells (PMID 23770692)
- [[Selenium deficiency co-treated with T-2 Toxin] affects sphingosine metabolic process] which results in increased abundance of the compound, in Heart (PMID 38796086)

Compound: N-palmitoylsphingosine (MeSH C097760)
